prostaglandin F3alpha
Cavia porcellus, Comparative Toxicogenomics Database, MeSH C034238

Interactions in context:
- prostaglandin F3alpha binds to and results in increased activity of AHR protein (PMID 11673847)
